ModelSEED model template for Gram-negative bacteria, version 7. Each reaction is followed by the functional roles that bring it into a model.

O2 + 2 p-hydroxyphenylpyruvate => 2 CO2 + 2 4-Hydroxyphenylacetate (rxn00033; conditional)
NADH + O2 + H+ + 4-Hydroxyphenylacetate => H2O + NAD + Homogentisate (rxn01820; conditional)
O2 + Homogentisate => H+ + 4-Maleylacetoacetate (rxn01825; conditional)
  requires: Homogentisate 1,2-dioxygenase (EC 1.13.11.5)
4-Maleylacetoacetate <=> Fumarylacetoacetate (rxn02276; conditional)
  requires: Maleylacetoacetate isomerase (EC 5.2.1.2)
H+ + Fumarate + Acetoacetate <=> H2O + Fumarylacetoacetate (rxn00993; conditional)
  requires: Fumarylacetoacetate hydrolase family protein AND Fumarylacetoacetase (EC 3.7.1.2)
H2O2 + 2 L-Diiodotyrosine <=> 2 H2O + T4 + Dehydroalanine (rxn02295; conditional)
NADH + O2 + H+ + 3-Hydroxyphenylacetate => H2O + NAD + Homoprotocatechuate (rxn02363; conditional)
  requires: 4-hydroxyphenylacetate 3-monooxygenase (EC 1.14.13.3)
O2 + Homoprotocatechuate => H+ + 5-Carboxymethyl-2-hydroxymuconic semialdehyde (rxn02366; conditional)
  requires: 3,4-dihydroxyphenylacetate 2,3-dioxygenase (EC 1.13.11.15)
H2O + NAD + 5-Carboxymethyl-2-hydroxymuconic semialdehyde => NADH + 2 H+ + 5-Carboxymethyl-2-hydroxymuconate (rxn03055; conditional)
  requires: 5-carboxymethyl-2-hydroxymuconate semialdehyde dehydrogenase (EC 1.2.1.60)
5-Carboxymethyl-2-hydroxymuconate <=> 5-Carboxy-2-oxohept-3-enedioate (rxn03040; conditional)
  requires: 5-carboxymethyl-2-hydroxymuconate delta-isomerase (EC 5.3.3.10)
H+ + 5-Carboxy-2-oxohept-3-enedioate => CO2 + 2-Hydroxyhepta-2,4-dienedioate (rxn03041; conditional)
  requires: 2-hydroxyhepta-2,4-diene-1,7-dioate isomerase (EC 5.3.3.-) OR 5-carboxymethyl-2-oxo-hex-3- ene-1,7-dioate decarboxylase (EC 4.1.1.68)
H2O + 2-Hydroxyhepta-2,4-dienedioate <=> 2,4-Dihydroxyhept-2-enedioate (rxn04706; conditional)
2,4-Dihydroxyhept-2-enedioate => H2O + 2-Oxohept-3-enedioate (rxn02883; conditional)
  requires: 2-oxo-hepta-3-ene-1,7-dioic acid hydratase (EC 4.2.-.-) OR 2-oxo-hept-3-ene-1,7-dioate hydratase
2,4-Dihydroxyhept-2-enedioate => Pyruvate + 4-Oxobutanoate (rxn01203; conditional)
  requires: 2,4-dihydroxyhept-2-ene-1,7-dioic acid aldolase (EC 4.1.2.-) OR 2,4-dihydroxyhept-2-ene-1,7-dioic acid aldolase (EC 4.1.2.52) OR Putative 2,4-dihydroxyhept-2-ene-1,7-dioic acid aldolase
NADP + HPL <=> NADPH + H+ + p-hydroxyphenylpyruvate (rxn02394; conditional)
H+ + p-hydroxyphenylpyruvate => CO2 + 4-Hydroxyphenylacetaldehyde (rxn02396; conditional)
H2O + NAD + 4-Hydroxyphenylacetaldehyde => NADH + 2 H+ + 4-Hydroxyphenylacetate (rxn01943; conditional)
NADPH + O2 + H+ + 4-Hydroxyphenylacetate => H2O + NADP + Homogentisate (rxn01822; conditional)
O2 + H+ + Homogentisate => H2O + CO2 + Gentisate aldehyde (rxn01826; conditional)
H2O + NAD + Gentisate aldehyde <=> NADH + 2 H+ + Gentisate (rxn01918; conditional)
H+ + Gentisate => CO2 + Quinol (rxn01803; conditional)
p-hydroxyphenylpyruvate <=> 4-Hydroxy-enol-phenylpyruvate (rxn02397; conditional)
NAD + 3-(3,4-Dihydroxyphenyl)lactate <=> NADH + H+ + 3-(3,4-Dihydroxyphenyl)pyruvate (rxn02419; conditional)
2-Oxoglutarate + L-Dopa <=> L-Glutamate + 3-(3,4-Dihydroxyphenyl)pyruvate (rxn01496; conditional)
L-Glutamate + 4-Hydroxyphenylacetyl-CoA => CoA + 2 H+ + p-Hydroxyphenylacetylglutamate (rxn03267; conditional)
Caffeoyl-CoA + 3-(3,4-Dihydroxyphenyl)lactate => CoA + Rosmarinate (rxn02420; conditional)
L-Dopachrome <=> DHICA (rxn02610; conditional)
H+ + L-Dopachrome => CO2 + DHI (rxn02611; gapfilling)
O2 + 2 DHI => 2 H2O + 2 Indole-5,6-quinone (rxn03337; conditional)
S-Adenosyl-L-methionine + N-Methyltyramine <=> S-Adenosyl-homocysteine + H+ + Hordenine (rxn02771; conditional)
2-Hydroxyhepta-2,4-dienedioate => 2-Oxohept-3-enedioate (rxn02885; conditional)
  requires: 2-hydroxyhepta-2,4-diene-1,7-dioate isomerase (EC 5.3.3.-)
NAD + Tyrosol <=> NADH + H+ + 4-Hydroxyphenylacetaldehyde (rxn02996; conditional)
H2O + NADP + 4-Hydroxyphenylacetaldehyde <=> NADPH + 2 H+ + 4-Hydroxyphenylacetate (rxn01944; conditional)
NADH + O2 + H+ + 4-Hydroxyphenylacetate => H2O + NAD + Homoprotocatechuate (rxn01945; conditional)
  requires: 4-hydroxyphenylacetate 3-monooxygenase (EC 1.14.13.3)
S-Adenosyl-L-methionine + Homoprotocatechuate <=> S-Adenosyl-homocysteine + H+ + Homovanillate (rxn02367; conditional)
NAD + 4-(L-Alanin-3-yl)-2-hydroxy-cis,cis-muconate 6-semialdehyde <=> NADH + H+ + Stizolobate (rxn03153; conditional)
NADPH + H+ + Stizolobate <=> NADP + 4-(L-Alanin-3-yl)-2-hydroxy-cis,cis-muconate 6-semialdehyde (rxn03154; conditional)
NAD + 5-(L-Alanin-3-yl)-2-hydroxy-cis,cis-muconate 6-semialdehyde <=> NADH + H+ + Stizolobinate (rxn03155; conditional)
NADPH + H+ + Stizolobinate <=> NADP + 5-(L-Alanin-3-yl)-2-hydroxy-cis,cis-muconate 6-semialdehyde (rxn03156; conditional)
NAD + 3,4-Dihydroxyphenylethyleneglycol <=> NADH + H+ + 3,4-Dihydroxymandelaldehyde (rxn03333; conditional)
H2O + NAD + 3,4-Dihydroxymandelaldehyde <=> NADH + 2 H+ + Dihydroxymandelic acid (rxn03335; conditional)
S-Adenosyl-L-methionine + Dihydroxymandelic acid <=> S-Adenosyl-homocysteine + H+ + Vanillylmandelic acid (rxn03339; conditional)
S-Adenosyl-L-methionine + 3,4-Dihydroxyphenylethyleneglycol <=> S-Adenosyl-homocysteine + H+ + 3-Methoxy-4-hydroxyphenylethyleneglycol (rxn03334; conditional)
NADH + O2 + 4-Chlorophenylacetate => NAD + Cl- + Homoprotocatechuate (rxn06359; conditional)
H+ + L-Diiodotyrosine + HI <=> I2 + 3-Iodo-L-tyrosine (rxn06542; conditional)
H2O2 + L-Diiodotyrosine + 3-Iodo-L-tyrosine <=> 2 H2O + Dehydroalanine + T3 (rxn02779; conditional)
UDP-glucose + Tyrosol <=> UDP + Salidroside (rxn11646; conditional)
O2 + 2 L-Tyrosine => 2 L-Dopa (rxn00024; conditional)
O2 + 2 L-Dopa => 2 H2O + 2 Dopaquinone (rxn00036; conditional)
Dopaquinone <=> H+ + Leucodopachrome (rxn11972; gapfilling)
L-Dopa + L-Dopachrome <=> Dopaquinone + Leucodopachrome (rxn02609; gapfilling)
H2O + L-Tyrosine <=> NH3 + Pyruvate + Phenol (rxn00521; conditional)
O2 + 2 H+ + L-Tyrosine => H2O + L-Dopa (rxn00524; conditional)
  requires: Tyrosinase (EC 1.14.18.1) (Monophenol monooxygenase) AND Tyrosinase (EC 1.14.18.1)
O2 + L-Dopa => H+ + 4-(L-Alanin-3-yl)-2-hydroxy-cis,cis-muconate 6-semialdehyde (rxn01494; conditional)
H+ + L-Tyrosine => CO2 + Tyramine (rxn00529; conditional)
  requires: Aromatic-L-amino-acid decarboxylase (EC 4.1.1.28) OR L-tyrosine decarboxylase (EC 4.1.1.25)
H2O + O2 + Tyramine => NH3 + H2O2 + 4-Hydroxyphenylacetaldehyde (rxn01715; conditional)
  requires: Monoamine oxidase (1.4.3.4)
L-Tyrosine <=> beta-Tyrosine (rxn00531; conditional)
H2O + 3-Fumarylpyruvate <=> Pyruvate + H+ + Fumarate (rxn00801; conditional)
O2 + L-Tyrosine + Tetrahydrobiopterin => H2O + Dihydrobiopterin + L-Dopa (rxn01326; conditional)
O2 + L-Dopa => H+ + 5-(L-Alanin-3-yl)-2-hydroxy-cis,cis-muconate 6-semialdehyde (rxn01495; conditional)
O2 + L-Tyrosine => H2O + Dopaquinone (rxn01497; conditional)
H+ + L-Dopa => CO2 + Dopamine (rxn01499; conditional)
  requires: Aromatic-L-amino-acid decarboxylase (EC 4.1.1.28)
O2 + L-Ascorbate + Dopamine => H2O + Dehydroascorbate + Arterenol (rxn01839; conditional)
H2O + O2 + Arterenol => NH3 + H2O2 + 3,4-Dihydroxymandelaldehyde (rxn01836; conditional)
H2O + NADP + 3,4-Dihydroxymandelaldehyde <=> NADPH + 2 H+ + Dihydroxymandelic acid (rxn03336; conditional)
S-Adenosyl-L-methionine + Tyramine <=> S-Adenosyl-homocysteine + H+ + N-Methyltyramine (rxn01717; conditional)
S-Adenosyl-L-methionine + Arterenol <=> S-Adenosyl-homocysteine + H+ + L-Adrenaline (rxn01837; conditional)
H2O + O2 + L-Adrenaline => H2O2 + Methanamine + 3,4-Dihydroxymandelaldehyde (rxn02087; conditional)
S-Adenosyl-L-methionine + Arterenol <=> S-Adenosyl-homocysteine + H+ + L-Normetanephrine (rxn01838; conditional)
H2O + O2 + L-Normetanephrine => NH3 + H2O2 + 3-Methoxy-4-hydroxyphenylglycolaldehyde (rxn03345; conditional)
H2O + NAD + 3-Methoxy-4-hydroxyphenylglycolaldehyde <=> NADH + 2 H+ + Vanillylmandelic acid (rxn03343; conditional)
O2 + Gentisate => H+ + Maleylpyruvate (rxn01919; conditional)
Maleylpyruvate <=> 3-Fumarylpyruvate (rxn02728; conditional)
H2O + O2 + Gentisate aldehyde => H2O2 + H+ + Gentisate (rxn01920; conditional)
ATP + CoA + 4-Hydroxyphenylacetate => PPi + AMP + 4-Hydroxyphenylacetyl-CoA (rxn01946; conditional)
Glycine + 4-Hydroxyphenylacetyl-CoA => CoA + 2 H+ + p-Hydroxyphenylacetylglycine (rxn03268; conditional)
S-Adenosyl-L-methionine + L-Adrenaline <=> S-Adenosyl-homocysteine + H+ + L-Metanephrine (rxn02088; conditional)
H2O + O2 + L-Metanephrine => H2O2 + Methanamine + 3-Methoxy-4-hydroxyphenylglycolaldehyde (rxn03346; conditional)
H2O + NADP + 3-Methoxy-4-hydroxyphenylglycolaldehyde <=> NADPH + 2 H+ + Vanillylmandelic acid (rxn03344; conditional)
H2O + NAD + Protocatechuatealdehyde <=> NADH + 2 H+ + Homoprotocatechuate (rxn02364; conditional)
H2O + NADP + Protocatechuatealdehyde <=> NADPH + 2 H+ + Homoprotocatechuate (rxn02365; conditional)
H2O + O2 + Dopamine => NH3 + H2O2 + Protocatechuatealdehyde (rxn02993; conditional)
S-Adenosyl-L-methionine + Dopamine <=> S-Adenosyl-homocysteine + H+ + 3-Methoxytyramine (rxn02994; conditional)
H2O + O2 + 3-Methoxytyramine => NH3 + H2O2 + 3-Methoxy-4-hydroxyphenylacetaldehyde (rxn03342; conditional)
H2O + NAD + 3-Methoxy-4-hydroxyphenylacetaldehyde <=> NADH + 2 H+ + Homovanillate (rxn03340; conditional)
H2O + NADP + 5-Carboxymethyl-2-hydroxymuconic semialdehyde <=> NADPH + 2 H+ + 5-Carboxymethyl-2-hydroxymuconate (rxn03056; conditional)
H2O + NADP + 3-Methoxy-4-hydroxyphenylacetaldehyde <=> NADPH + 2 H+ + Homovanillate (rxn03341; conditional)
H+ + 3-Iodo-L-tyrosine + HI <=> L-Tyrosine + I2 (rxn06409; conditional)
NADH + H+ + L-Dopa <=> NAD + NH3 + Dihydrocaffeic acid (rxn14069; conditional)

The pathway above is Tyrosine metabolism.